RHEA:32819: chromate(in) = chromate(out)

Left side:
- chromate [chromate(2−)] (inside): CHEBI:35404; formula CrO4, charge -2; SMILES O=[Cr](=O)([O-])[O-]
Right side:
- chromate [chromate(2−)] (outside): CHEBI:35404; formula CrO4, charge -2; SMILES O=[Cr](=O)([O-])[O-]
Reaction SMILES (left to right): O=[Cr](=O)([O-])[O-]>>O=[Cr](=O)([O-])[O-]
Status: approved, transport across a membrane, chemically balanced.
